Ortholog: uncharacterized protein
KEGG ortholog K07131

Functional classification:
KEGG Orthology (KO) > Not Included in Pathway or Brite > Poorly characterized > Function unknown

Genes in model organisms:
Mycobacterium tuberculosis H37Rv: Rv3364c

Cross-references:
COG: COG2018
